Reaction: cyclo(L-leucyl-L-leucyl) + 6 reduced [2Fe-2S]-[ferredoxin] + 3 O2 = pulcherriminic acid + 6 oxidized [2Fe-2S]-[ferredoxin] + 4 H2O
Not balanced or not checked.
Compounds:
- cyclo(L-leucyl-L-leucyl) (MNXM104156; chebi:67269), C12H22N2O2, charge 0, SMILES CC(C)C[C@@H]1NC(=O)[C@H](CC(C)C)NC1=O
- reduced [2Fe-2S]-[ferredoxin] (MNXM1089882; rheaG:10001)
- O2 (MNXM735438; chebi:15379), O2, charge 0, SMILES O=O
- pulcherriminic acid (MNXM108321; chebi:77663), C12H18N2O4, charge -2, SMILES CC(C)CC1=C([O-])[N+]([O-])=C(CC(C)C)C([O-])=[N+]1[O-]
- oxidized [2Fe-2S]-[ferredoxin] (MNXM1089881; rheaG:10000)
- H2O (WATER; mnx:WATER), H2O, charge 0, SMILES [H]O[H]

The same reaction in each source database:
- Rhea: cyclo(L-leucyl-L-leucyl) + 6 reduced [2Fe-2S]-[ferredoxin] + 3 O2 + 4 H(+) = pulcherriminic acid + 6 oxidized [2Fe-2S]-[ferredoxin] + 4 H2O

Names: pulcherriminic acid synthase
EC numbers: 1.14.15.13 (pulcherriminic acid synthase)
Source identifiers: Rhea 35555
MetaNetX MNXR167071
